Pathway figure: Red nodes indicate the query proteins and the proteins present in the dotted circles, VTN, PRKACA, RELA, EP300, AKT1, EIF2C1, are the common proteins associated with the query proteins
Paper: Network Based Approach in the Establishment of the Relationship between Type 2 Diabetes Mellitus and Its Complications at the Molecular Level Coupled with Molecular Docking Mechanism. Shailima Rampogu, et al. Biomed Res Int. 2016;2016:6068437. PMC5028860, F1
Possible Homo sapiens genes, matched automatically to the figure's text: ASIP, NPY, AGRP, POMC, PRKACA, RELA, VTN, HEY2, ATG5, EP300, ATG7, NRP2, PGF, TP53, RRP8, KAT5, YBX1, EPHB2, VEGFA, USP22, KDR, VEGFB, SPARC, IGFBP7, TNXB

Caption: Red nodes indicate the query proteins and the proteins present in the dotted circles, VTN, PRKACA, RELA, EP300, AKT1, EIF2C1, are the common proteins associated with the query proteins. Dark grey nodes represent the signalling pathway members and the light grey nodes represent the nonsignalling pathway members.
